MNXR106703: phenol,NADPH:oxogen oxidoreductase (2-hydroxylating)

Reaction: H(+) + phenol + O2 + NADPH = NADP(+) + catechol + H2O
Mass and charge balanced.
Compounds:
- H(+) (MNXM1; mnx:PROTON), H, charge 1, SMILES [H+]
- phenol (MNXM320; chebi:15882), C6H6O, charge 0, SMILES OC1=CC=CC=C1
- O2 (MNXM735438; chebi:15379), O2, charge 0, SMILES O=O
- NADPH (MNXM738702; chebi:57783), C21H26N7O17P3, charge -4, SMILES NC(=O)C1=CN([C@@H]2O[C@H](COP(=O)([O-])OP(=O)([O-])OC[C@H]3O[C@@H](N4C=NC5=C4N=CN=C5N)[C@H](OP(=O)([O-])[O-])[C@@H]3O)[C@@H](O)[C@H]2O)C=CC1
- NADP(+) (MNXM5; chebi:58349), C21H25N7O17P3, charge -3, SMILES NC(=O)C1=CC=C[N+]([C@@H]2O[C@H](COP(=O)([O-])OP(=O)([O-])OC[C@H]3O[C@@H](N4C=NC5=C4N=CN=C5N)[C@H](OP(=O)([O-])[O-])[C@@H]3O)[C@@H](O)[C@H]2O)=C1
- catechol (MNXM731896; chebi:18135), C6H6O2, charge 0, SMILES OC1=CC=CC=C1O
- H2O (WATER; mnx:WATER), H2O, charge 0, SMILES [H]O[H]
EC numbers: 1.14.13.7 (phenol 2-monooxygenase (NADPH))

The same reaction in each source database:
- KEGG R00815 (phenol,NADPH:oxogen oxidoreductase (2-hydroxylating)): Phenol + Oxygen + NADPH + H+ <=> Catechol + NADP+ + H2O
- MetaCyc PHENOL-2-MONOOXYGENASE-RXN: phenol + dioxygen + NADPH + H+ => catechol + H2O + NADP+
- Rhea 17061: phenol + NADPH + O2 + H(+) = catechol + NADP(+) + H2O
- ModelSEED rxn00586 (phenol,NADPH:oxogen oxidoreductase (2-hydroxylating); R00815; phenol 2-monooxygenase; phenol hydroxylase; phenol o-hydroxylase; phenol,NADPH:oxygen oxidoreductase (2-hydroxylating)): NADPH + O2 + H+ + Phenol = H2O + NADP + Catechol
